Organism: Pseudomonas putida (strain W619)

Sub-pathway: sulfite from sulfate
Step 1 of 3: Sulfate adenylyltransferase subunit 2, gene cysD (PputW619_0910), UniProt B1J166, EC 2.7.7.4
  sulfate + ATP + H(+) = adenosine 5'-phosphosulfate + diphosphate [RHEA:18133]
  Evidence for the pathway: by sequence model

Pathway: hydrogen sulfide biosynthesis (sulfur metabolism) in Pseudomonas putida (strain W619).
